Possible Homo sapiens genes, matched automatically to the figure's text: GPX3, GPX4, VCAM1

Caption: Relationship between GPxs and the NF-κB pathway in the antiproliferation action of butyrate. In response to proatherogenic stimuli, ROS, including hydroperoxides and lipid peroxides, are produced, which activate the redox-sensitive NF-κB signal cascade leading to the expression of target genes. Treatment of VSMC with butyrate causes a strong antioxidant effect by upregulating GPxs along with an increase in the cellular GSH level and upregulation of several isoforms of GSTs (not shown in the scheme), which reduces ROS [] and blocks the NF-κB cascade early in the pathway. Besides, butyrate appears to inhibit the activation of the NF-κB cascade mainly by inhibiting the synthesis of its core components, which coincides with the inhibition of the activation of the NF-κB cascade. This results in the inhibition of NF-κB target gene expression, causing an anti-inflammatory response. Thus, there is a link between the antioxidant effect and anti-inflammatory response in butyrate-arrested VSMC proliferation, a crucial factor in atherogenesis.
Paper: Involvement of the Antioxidant Effect and Anti-inflammatory Response in Butyrate-Inhibited Vascular Smooth Muscle Cell Proliferation. Omana P. Mathew, et al. Pharmaceuticals (Basel). 2014 Nov;7(11):1008-1027. PMC4246201, F10
Pathway figure: Relationship between GPxs and the NFKB pathway in the antiproliferation action of butyrate
